Relations of Homo sapiens CAMK4 in Comparative Toxicogenomics Database, through Pathway Commons
This database curates links between chemicals and genes. Its gene-to-gene pairs are inferred by rule, often only because both genes are linked to the same chemical, so the cited papers may not show a direct effect.

CAMK4 has its expression controlled by NOG [PMID 27188386]; TGFB1 [PMID 30165855].
CAMK4 is affected by 17beta-estradiol [PMID 16413991, 30165855]; 4,4'-sulfonyldiphenol [PMID 30616060]; N-Nitrosopyrrolidine [PMID 32234424]; O-methyleugenol [PMID 32234424]; S-(1,2-dichlorovinyl)-L-cysteine [PMID 35811015]; acrolein [PMID 32699268]; alpha-pinene [PMID 32699268]; amosite asbestos [PMID 29626692]; aristolochic acid A [PMID 33212167]; arsenite(3-) [PMID 23974009]; benzo[a]pyrene [PMID 27901495, 32234424, 35870112]; benzo[e]pyrene [PMID 30157460]; bisphenol A [PMID 29097150, 30816183, 31601247, 32528016, 36232920]; casticin [PMID 27862857]; crocidolite asbestos [PMID 29626692]; diethylstilbestrol [PMID 16413991]; dimethylarsinous acid [PMID 23487506]; dorsomorphin [PMID 27188386]; formaldehyde [PMID 27905399]; hydrogen peroxide [PMID 21179406]; methapyrilene [PMID 30157460]; nickel atom [PMID 24768652, 25583101]; ozone [PMID 32699268]; paracetamol [PMID 25458485]; sunitinib [PMID 31533062].
CAMK4 is affected by trichostatin A [PMID 24935251, 26272509, 27188386]; valproic acid [PMID 24383497, 24935251, 27188386, 28001369, 29427782]; volatile organic compound [PMID 32699268]; vorinostat [PMID 27188386]; zoledronic acid [PMID 28871336].